Organism: Mus musculus

Ligands in cell-cell communication lists:
Svep1 (Sushi, von Willebrand factor type A, EGF and pentraxin domain-containing protein 1): listed by ConnectomeDB2025; inferred from the human pair; PMID 36792666

Receptor: Pear1
Protein name: Platelet endothelial aggregation receptor 1